# 3-(methylsulfanyl)propanoyl-CoA:acceptor 2-oxidoreductase
KEGG reaction R11130

Equation:
3-(Methylthio)propanoyl-CoA + Acceptor <=> 3-(Methylthio)acryloyl-CoA + Reduced acceptor

Compounds:
- Acceptor (C00028)
- Reduced acceptor (C00030)
- 3-(Methylthio)propanoyl-CoA (C20870, C25H42N7O17P3S2)
- 3-(Methylthio)acryloyl-CoA (C20955, C25H40N7O17P3S2)

Substrate-product pairs:
- 3-(Methylthio)propanoyl-CoA / 3-(Methylthio)acryloyl-CoA (RC03363)

Pathways:
- Sulfur metabolism (map00920)
- Metabolic pathways (map01100)
- Microbial metabolism in diverse environments (map01120)

Modules:
- Dimethylsulfoniopropionate (DMSP) degradation, demethylation pathway, DMSP => methanethiol (M00990)

Enzymes:
- 3-(methylsulfanyl)propanoyl-CoA 2-dehydrogenase (EC 1.3.99.41)

Orthologs:
- 3-(methylsulfanyl)propanoyl-CoA dehydrogenase (dmdC, K20035)
